Relations of Homo sapiens PRKN in Comparative Toxicogenomics Database, through Pathway Commons
Pathway Commons computed the links between genes from records about chemicals. Many just mean that two genes share a chemical or a treatment in the cited papers.

PRKN catalyses a step that precedes the step catalysed by IL1B [PMID 15198987, 31926197].
PRKN changes the state of ATP5PF [PMID 15198987, 15949477, 31926197]; BCL2 [PMID 15198987, 17136320, 31926197]; BID [PMID 15198987, 19464277, 23660334, 31926197]; CASP3 [PMID 15198987, 19464277, 23660334, 26070385, 26884717, 30144575 and 1 more]; IKBKG [PMID 31705926]; IL2 [PMID 15198987, 22429591, 31926197]; JUN [PMID 15198987]; MMP2 [PMID 11929863, 15198987, 17561096, 31926197]; PARP1 [PMID 15198987, 24100277, 28673964, 31926197]; PRNP [PMID 15198987, 19697239, 31926197]; PTK2 [PMID 15198987, 16124896, 17888894, 19464277, 22440610, 22710416 and 4 more]; TP53 [PMID 15198987, 17136320, 22886373, 31926197].
PRKN controls consumption of ethanol [PMID 15198987, 31926197].
PRKN controls expression of CASP3 [PMID 26070385, 28673964]; CAT [PMID 24582596]; CYCS [PMID 24582596]; FTH1 [PMID 35595033]; MCL1 [PMID 28673964]; NDUFS3 [PMID 26070385]; OPA1 [PMID 31705926]; PARK7 [PMID 31926197]; PINK1 [PMID 28673964, 30144575]; PPARGC1A; RELA [PMID 31705926]; SLC11A2; SNCA [PMID 31059759]; SOD2 [PMID 24582596]; SQSTM1 [PMID 30144575]; TH [PMID 25447324]; TP53.
PRKN controls production of reactive oxygen species [PMID 15198987, 31926197].
PRKN has its expression controlled by CEBPB [PMID 31059759]; CSNK2A1 [PMID 37156403]; HMGA2 [PMID 32866567]; PGAM5 [PMID 37156403]; PINK1 [PMID 30707903]; TRIB3 [PMID 31059759].
PRKN has its state changed by NOS2 [PMID 23985028].
PRKN is affected by 1,4-benzoquinone [PMID 29567065]; 4,4'-sulfonyldiphenol [PMID 31601247]; 4,5,6,7-TETRABROMOBENZOTRIAZOLE [PMID 37156403]; Aflatoxin B2 alpha [PMID 30157460]; Arsenic [PMID 25304211]; CCCP [PMID 22872702, 24879156, 26070385, 28673964, 28688199]; CGP 52608 [PMID 28238834]; Lasiocarpine [PMID 32234424, 35690182]; Manganese [PMID 19781568, 28826884]; N-Nitrosopyrrolidine [PMID 32234424, 35690182]; N-acetyl-L-cysteine [PMID 29567065]; N-benzyloxycarbonyl-L-leucyl-L-leucyl-L-leucinal [PMID 20089134, 28673964, 28688199]; N-methyl-4-phenylpyridinium [PMID 16987221, 26558463, 28688199]; Nicotine [PMID 16949557]; O-methyleugenol [PMID 32234424, 35690182]; Resveratrol [PMID 24582596]; Reverse Transcriptase Inhibitors [PMID 31545371]; S-nitrosoglutathione [PMID 23985028]; Selegiline [PMID 12880480]; Tenofovir [PMID 31545371]; acetaldehyde [PMID 35595033]; aflatoxin B1 [PMID 27153756, 30157460, 31555880, 32234424, 35690182]; all-trans-retinoic acid [PMID 28688199]; antimycin A [PMID 28366621, 28673964, 33512557]; aristolochic acid A [PMID 33212167].
PRKN is affected by azoxystrobin [PMID 33512557]; benzo[a]pyrene [PMID 21569818, 30157460, 31555880, 32234424, 34332006, 35690182]; benzo[e]pyrene [PMID 30157460]; bis(2-ethylhexyl) phthalate [PMID 34822940]; bisphenol A [PMID 31601247]; cadmium atom [PMID 32142837, 34952138]; carnosic acid [PMID 30707903, 31705926]; chlorpyrifos [PMID 26070385]; chromium(6+) [PMID 30715550, 32866567]; clothianidin [PMID 35690182]; cyclosporin A [PMID 29567065]; dopamine [PMID 16987221]; doxorubicin [PMID 26678157, 29729358, 29803840, 29966675, 32434049]; emtricitabine [PMID 31545371]; epoxomicin [PMID 18586549]; ethanol [PMID 25460735, 35595033]; fenpyroximate [PMID 33512557]; fulvestrant [PMID 31601247]; lead diacetate [PMID 29660402]; lead(0) [PMID 35300571]; linsidomine [PMID 12880480]; manganese(II) chloride [PMID 20635692, 27913844]; methamphetamine [PMID 28661099, 31059759]; methapyrilene [PMID 30157460]; oligomycin [PMID 28673964].
PRKN is affected by oligomycin A [PMID 28366621]; oxidopamine [PMID 28688199, 30707903]; paraquat [PMID 22563483, 30144575, 33383311, 34097952]; picoxystrobin [PMID 33512557]; pyrimidifen [PMID 33512557]; rotenone [PMID 22872702, 30207190, 31926197, 32001317, 32392329, 33512557 and 2 more]; silibinin [PMID 35595033]; sodium arsenite [PMID 28589171]; sorafenib [PMID 28673964]; sunitinib [PMID 31533062]; tebufenpyrad [PMID 33512557]; titanium dioxide [PMID 30273564]; trifloxystrobin [PMID 27853101]; trifluoperazine [PMID 28366621]; tubocurarine [PMID 16949557]; valproic acid [PMID 29154799, 37505509].
PRKN is in a complex with AMBRA1; BECN1; PIK3C3; PINK1 [PMID 19229105]; RORA; TP53.